A KEGG ortholog group

Reactions catalysed:
2-Acetolactate + CO2 <=> 2 Pyruvate (R00006)
Pyruvate + Thiamin diphosphate <=> 2-(alpha-Hydroxyethyl)thiamine diphosphate + CO2 (R00014)
(S)-2-Acetolactate + CO2 <=> 2 Pyruvate (R00226)
2-Acetolactate + Thiamin diphosphate <=> 2-(alpha-Hydroxyethyl)thiamine diphosphate + Pyruvate (R03050)
(S)-2-Acetolactate + Thiamin diphosphate <=> 2-(alpha-Hydroxyethyl)thiamine diphosphate + Pyruvate (R04672)
2-Oxobutanoate + 2-(alpha-Hydroxyethyl)thiamine diphosphate <=> (S)-2-Aceto-2-hydroxybutanoate + Thiamin diphosphate (R04673)
Pyruvate + 2-Oxobutanoate <=> (S)-2-Aceto-2-hydroxybutanoate + CO2 (R08648)

Pathways:
Valine, leucine and isoleucine biosynthesis (map00290)
Butanoate metabolism (map00650)
C5-Branched dibasic acid metabolism (map00660)
Pantothenate and CoA biosynthesis (map00770)
Metabolic pathways (map01100)
Biosynthesis of secondary metabolites (map01110)
2-Oxocarboxylic acid metabolism (map01210)
Biosynthesis of amino acids (map01230)

Modules:
Valine/isoleucine biosynthesis, pyruvate => valine / 2-oxobutanoate => isoleucine (M00019)
Isoleucine biosynthesis, threonine => 2-oxobutanoate => isoleucine (M00570)

Functional classification:
Enzymes > 2. Transferases > 2.2  Transferring aldehyde or ketonic groups > 2.2.1  Transketolases and transaldolases > 2.2.1.6  acetolactate synthase

The ortholog described above: acetolactate synthase I/II/III large subunit
KEGG ortholog K01652
Symbol: ilvB, ilvG, ilvI
EC: 2.2.1.6

Genes in model organisms:
Saccharomyces cerevisiae (budding yeast): ILV2
Arabidopsis thaliana (thale cress): CSR1
Escherichia coli K-12 MG1655: ilvI, ilvB
Bacillus subtilis subsp. subtilis 168: ilvB, alsS
Schizosaccharomyces pombe (fission yeast): ilv1
Oryza sativa japonica (Japanese rice): 107276121, ALS, ALS2
Mycobacterium tuberculosis H37Rv: ilvB1, ilvB2, ilvX
Pseudomonas aeruginosa PAO1: PA1417, PA2035, PA3506, PA4180, ilvI
Synechocystis sp. PCC 6803: ilvB, ilvG

Cross-references:
COG: COG0028
GO: 0003984

References:
Maestri O and Joset F. Regulation by external pH and stationary growth phase of the acetolactate synthase from Synechocystis PCC6803. Mol Microbiol 37:828-38 (2000) doi:10.1046/j.1365-2958.2000.02048.x
